Organism: Saccharomyces cerevisiae S288C

Components:
SHR5 (Ras modification protein ERF4, UniProt P41912)
ERF2 (Palmitoyltransferase ERF2, UniProt Q06551)

EC: 2.3.1.225
Rhea reactions: RHEA:36683
PDB structures: 8HFC
EMDB maps: EMD-34717
Evidence: physical interaction evidence used in manual assertion (ECO:0000353); intact:EBI-12556304
References: PMID 20851885, PMID 10490616, PMID 12193598, PMID 38182928

Complex: Palmitoyltransferase ERF2-SHR5 complex
Complex Portal accession: CPX-813
Also called: Erf2/Erf4 PAT complex; Palmitoyltransferase ERF2-SHR5 complex; Erf2-Erf4 PAT complex

Palmitoyltransferase complex that catalyzes the palmitoylation of proteins through a two step reaction - the autopalmitoylation of the enzyme to create a palmitoyl-ERF2 intermediate followed by the transfer of the palmitoyl moiety to the RAS substrate. Palmitoyl-CoA serves as the palmitate donor.

Properties: ERF2 appears to have a direct role in palmitate transfer based on its ability to form an acyl-intermediate.

Gene Ontology: endoplasmic reticulum membrane (GO:0005789); endoplasmic reticulum palmitoyltransferase complex (GO:0031211); protein-cysteine S-palmitoyltransferase activity (GO:0019706)